Relations of Homo sapiens PIGP in KEGG, through Pathway Commons
The pairs below are inferred automatically from reactions and complexes. Any citations are for those, not for the pair itself.

PIGP catalyses a step that follows the step catalysed by B3GLCT; B4GALT5; ENTPD3; EXTL3; GBGT1; GCNT3; GCNT4; GXYLT1; GYS2; LFNG; MBOAT7 [PMID 8900170, 9463366, 10944123, 16162815, 18094042, 18772128]; MGAT5B; OGT; PLOD3; PNPT1; POGLUT1; POMGNT1.
PIGP catalyses a step that precedes the step catalysed by AK3; B3GLCT; ENTPD3; ENTPD5; EXTL3; GBGT1; GCNT3; GCNT4; GXYLT1; LFNG; MGAT5B; OGT; PLOD3; PNPT1; POGLUT1; POMGNT1.